Pathway figure: Post-translational modifications of bZIP TFs
Paper: bZIP Transcription Factors: Structure, Modification, Abiotic Stress Responses and Application in Plant Improvement. Zhonglong Guo, et al. Plants (Basel). 2024 Aug;13(15). PMC11313983, F2
Candidate Homo sapiens genes, from OCR of the figure and alias matching: H1-0, H1-1, H1-2, H1-3, H1-4, H1-5, H1-6, H1-7, H1-8, H1-10, H2AB1, H2AJ, H2AZ2, H2AX, MACROH2A1, MACROH2A2, H2AZ1, H2AC1, H2AC6, H2AC7, H2AC12, H2AC14, H2AC21, H2AC20, H2AC25, H2BC1, H2BC3, H2BC5, H2BC9, H2BC11, H2BC12, H2BC13, H2BC14, H2BC15, H2BC17, H2BC18, H2BC19P, H2BC20P, H2BC21, H2BC26, H2BC12L, H2BW2, H2BW1, H3-4, H3-5, H4C7, TMPRSS11D, HDAC9, HDAC1, HDAC2, HDAC3, HDAC8, HDAC4, HDAC5, HDAC7, HDAC6, HDAC10, SIRT1, SIRT2, SIRT3, SIRT4, SIRT5, SIRT6, SIRT7, HDAC11, SFRP4, C1QTNF3, PSMA1, PSMA2, PSMA3, PSMA4, PSMA5, PSMA6, PSMA7, PSMA8, PSMB1, PSMB10, PSMB2, PSMB3, PSMB4, PSMB5, PSMB6, PSMB7, PSMB8, PSMB9, PSMC1, PSMC2, PSMC3, PSMC4, PSMC5, PSMC6, PSMD1, PSMD10, PSMD11, PSMD12, PSMD13, PSMD14, PSMD2, PSMD3, PSMD4, PSMD5, PSMD6, PSMD7, PSMD8, PSMD9, PSME1, PSME2, PSME3, PSMF1, SEM1, USP5, MEA1, COP1, CARD16

Caption: Post-translational modifications of bZIP TFs. The left panel illustrates the acetylation of bZIP TFs mediated by histone acetyltransferases and the deacetylation of bZIP TFs by histone deacetylases. Specifically, OsbZIP46 deacetylation mediated by the histone deacetylase OsHDA716 reduces chilling tolerance through the interplay between the chromatin regulator and the bZIP TF. The right panel depicts the phosphorylation and ubiquitination of bZIP TFs. SnRK2s mediate the ABA key signaling pathway to control transcription and stomatal aperture modulation. SnRK2.2 is responsible for ABA-induced phosphorylation at the threonine (T) site, while Raf-like protein kinases, including ABA and the ARK, act as upstream regulators of the SnRK2. During ubiquitination, the HY5 in Arabidopsis interacts with COP1 through phosphorylation reactions, leading to proteasome-mediated degradation and the addition of ubiquitin molecules to HY5
